Curated chemical-gene interactions, Comparative Toxicogenomics Database
Organism: Danio rerio

Interactions in context:
- [the compound binds to and results in decreased activity of CHRNA7 protein] which results in decreased susceptibility to Nicotine (PMID 18671990)

Compound: methyllycaconitine (MeSH C054634)
